# ETFBKMT
Organism: Homo sapiens
Identifier: Q8IXQ9
Protein name: Electron transfer flavoprotein beta subunit lysine methyltransferase

Regulation collected from pathway and interaction resources:
1. FOXP3 (Forkhead box protein P3) regulates transcription of ETFBKMT [HTRIdb; PMID 20554955]

Intercellular roles and location: intracellular